Pathway: heme O biosynthesis
Organism: Mycobacterium sp. (strain MCS)

Class: Porphyrin-containing compound metabolism

Sub-pathway: heme O from protoheme
Step 1 of 1: Protoheme IX farnesyltransferase, gene ctaB (Mmcs_2415), UniProt Q1B9B1, EC 2.5.1.141
  heme b + (2E,6E)-farnesyl diphosphate + H2O = Fe(II)-heme o + diphosphate [RHEA:28070]
  Location: Cell membrane; Multi-pass membrane protein
  Evidence for the pathway: by sequence model
